plasma membrane-associated cation-binding protein
KEGG ortholog K28091
Symbol: PCAP

Genes in model organisms:
* Arabidopsis thaliana (thale cress): PCAP1, MAP18
* Oryza sativa japonica (Japanese rice): P0702F03.6, 4329036
